Organism: Rhizobium meliloti (strain 1021) (Ensifer meliloti) (Sinorhizobium meliloti)

Member: Cytochrome c oxidase subunit 1 homolog, bacteroid, gene fixN (RA0665), UniProt Q05572, EC 7.1.1.9
  4 Fe(II)-[cytochrome c] + O2 + 8 H(+)(in) = 4 Fe(III)-[cytochrome c] + 2 H2O + 4 H(+)(out) [RHEA:11436]
  Cofactors: Cu(2+), heme b
  Location: Cell membrane; Multi-pass membrane protein
  Function: Cytochrome c oxidase is the component of the respiratory chain that catalyzes the reduction of oxygen to water. Subunits 1-3 form the functional core of the enzyme complex. Co I is the catalytic subunit of the enzyme. Electrons originating in cytochrome c or a quinol are transferred to the bimetallic center formed by a high-spin heme and copper B.
Member: Cbb3-type cytochrome c oxidase subunit FixP, gene fixP (RA0662), UniProt Q05577
  Cofactors: heme c
  Location: Cell inner membrane; Single-pass membrane protein
  Function: C-type cytochrome. Part of the cbb3-type cytochrome c oxidase complex. FixP subunit is required for transferring electrons from donor cytochrome c via its heme groups to FixO subunit. From there, electrons are shuttled to the catalytic binuclear center of FixN subunit where oxygen reduction takes place. The complex also functions as a proton pump (By similarity).
  Evidence for the pathway: by similarity

Pathway: oxidative phosphorylation (energy metabolism) in Rhizobium meliloti (strain 1021) (Ensifer meliloti) (Sinorhizobium meliloti).
